APC;SLC;SLC36
Organism: Homo sapiens
Source: Surfaceome, subclasses

Members (4):
- SLC36A1, SLC36A2, SLC36A3, SLC36A4